Organism: Homo sapiens
Assembly: Heterooctamer

Components:
- TRDC (T cell receptor delta constant, UniProt B7Z8K6), 1 copy
- CD3E (T-cell surface glycoprotein CD3 epsilon chain, UniProt P07766), 2 copies
- CD3G (T-cell surface glycoprotein CD3 gamma chain, UniProt P09693), 2 copies
- TRGC1 (T cell receptor gamma constant 1, UniProt P0CF51), 1 copy
- CD247 (T-cell surface glycoprotein CD3 zeta chain, UniProt P20963), 2 copies

Evidence: biological system reconstruction evidence based on inference from background scientific knowledge used in manual assertion (ECO:0005547)
References: PMID 31461748, PMID 23348415, PMID 28920588, PMID 30976362, PMID 16418397

Complex: Gamma-delta T cell receptor complex, TRGC1 variant
Complex Portal accession: CPX-6582
Also called: TR-CD3 complex; TRC; TCR-CD3 complex

Antigen-specific receptor on the cell surface of T lymphocytes essential to the immune response. While alpha-beta TCR (CPX-6482, CPX-6581) expressing T cells are more commonly found in peripheral blood, gamma-delta TCR-expressing T cells constitute the major subset of resident T cells in tissues bordering the external environment such as the dermis, the intestine, the lung and the uterus. Gamma-delta TCRs do not absolutely require classic antigen priming and clonal expansion in the thymus and appear to recognise microorganism-derived proteins and self-proteins (such as heat-shock proteins) without a requirement for antigen pre-processing or major-histocompatibility-complex (MHC) presentation of peptide epitopes. Some gamma-delta T-cell receptors recognise MHC class Ib molecules or structurally diverse and biologically unrelated compounds such as lipopeptides on cell surfaces. Activated cells produce cytokines (IFN-gamma, TNF-alpha, IL-17) and chemokines (RANTES, IP-10, lymphotactin), contributing to a rapid, innate-like immune response to a broad spectrum of pathogens during the initiation phase of the immune response. This rapid response bridges the transition from the innate to adaptive immune response. Each TCR possesses unique antigen specificity, determined by the antigen binding site created by the variable regions of the gamma and delta subunits (TRGC1, TRDC). Downstream signalling is activate by LCK (P06239) and FYN (P06241) kinases which phosphorylate the cytoplasmic immunoreceptor tyrosine-based activation motifs (ITAMs) of subunits CD3G, CD3E and CD247. As antigens only bind to the extracellular domains of the gamma and delta subunits and they do not possess ITAMs, information is probably relayed via the ITAMs of the cytoplasmic tails of the CD3 subunits. Gamma-delta TCRs appear to be more efficient in signalling than alpha-beta TCRs. This rapid and un-primed response by T cells expressing gamma-delta TCRs and IL-17 can also induce inflammatory diseases, autoimmunity (in particular psoriasis), and metastasis.

Properties: The gamma and delta subunits both contain extracellular constant and variable domains; the variable domains, with three hypervariable regions, are omitted from this entry as they are unique to each T cell. While all subunits have a single transmembrane domain and protrude into both the extracellular and cytoplasmic space, TRGC1 and TRDC contain very short cytoplasmic tails and CD247 a very short extracellular domain. The complex consists of 4 internal dimers: a TCRgamma-delta (TRGC1-TRDC) heterodimer, two CD3gamma-epsilon (CD3G-CD3E) heterodimers and a CD3zeta homodimer (CD247). Gamma-delta TCR-expressing T cells also contain a very small amount of gamma-delta TCRs with one CD3delta-epsilon (CD3D-CD3E) and one CD3gamma-epsilon (CD3G-CD3E) heterodimer, akin to the alpha-beta TCRs (CPX-6482, CPX-6581).

Gene Ontology: plasma membrane (GO:0005886); adaptive immune response (GO:0002250); T cell receptor signaling pathway (GO:0050852); antigen binding (GO:0003823); gamma-delta T cell activation (GO:0046629); MHC class Ib receptor activity (GO:0032394); immunoglobulin receptor binding (GO:0034987); gamma-delta T cell receptor complex (GO:0042106)